Curated chemical-gene interactions, Comparative Toxicogenomics Database
Organism: Danio rerio

Effects on cell and tissue processes:
- the compound affects larval development, in Heart (PMID 28890382)
- the compound affects larval development, in Tail (PMID 28890382)
- the compound affects larval development, in Yolk Sac (PMID 28890382)

Compound: 5-(1-(3-fluorophenyl)-1H-pyrazol-4-yl)-2H-tetrazole (MeSH C585652)
